indole-3-acetate inactivation IV (MetaCyc pathway; reactions matched in BKMS-react)

-  (EC 6.3): (indol-3-yl)acetate + L-aspartate + ATP = H+ + (indol-3-yl)acetyl-L-aspartate + AMP + diphosphate
   note: IAA-amino acid conjugates studied in Arabidopsis thaliana are formed through the action of GH3 family members that catalyze this reaction |CITS: [15659623]|.; natural substrates
   ids: MetaCyc RXN-2946
- no enzyme assigned: (indol-3-yl)acetate + H2O + oxidized electron carrier = 2-oxoindole-3-acetate + reduced two electron carrier
   note: natural substrates, generic
   ids: MetaCyc RXN-3181
-  (EC 2.4.1): 2-oxoindole-3-acetate + glucosylated D-glucose acceptor = 1-(2-oxindole-3-acetyl)-beta-D-glucose + non glucosylated D-glucose acceptor
   note: This reaction is suggested by feeding studies performed with radiolabeled OxIAA in Arabidopsis seedlings |CITS: [17548096]|. ; natural substrates, generic
   ids: MetaCyc RXN-9088
- no enzyme assigned: (indol-3-yl)acetyl-L-aspartate = (2-oxindol-3-yl)acetyl-L-aspartate
   note: natural substrates
   ids: MetaCyc RXN-3184
Gene names in square brackets are Swiss-Prot proteins with that EC number.